Biosynthesis of nematophin in Xenorhabdus nematophila ATCC 19061

Organism: Xenorhabdus nematophila ATCC 19061 (NCBI taxon 406817)
Biosynthetic class: NRPS, Type I
Locus: NC_014228.1, positions 2151233-2184146
Annotation: completeness unknown, quality questionable.

Overlaps, and possibly shares genes with rhabdopeptides (BGC0000416).

Compounds
- nematophin: C16H20N2O2, 272.1525 Da; SMILES CCC(C)C(=O)C(=O)NCCC1=CNC2=CC=CC=C12

Assembly line
Modules named Unk have no recorded position, so they may be out of order or listed twice.
Module Unk01 on XNC1_RS20595 (NRPS type1): adenylation selecting leucine
Module Unk02 on XNC1_RS09390 (NRPS type1): adenylation selecting valine
Module Unk03 on XNC1_RS09395 (NRPS type1): adenylation selecting valine

Genes, in cluster order
- pntA (XNC1_RS09375, WP_013184315.1): Re/Si-specific NAD(P)(+) transhydrogenase subunit alpha. EC 1.6.1.2
- pntB (XNC1_RS09380, WP_013184316.1): Re/Si-specific NAD(P)(+) transhydrogenase subunit beta
- XNC1_RS20595 (WP_013184317.1): non-ribosomal peptide synthetase. predicted role: biosynthetic; domain order Condensation_LCL - AMP-binding - nMT - PCP
- XNC1_RS09390 (WP_013184318.1): non-ribosomal peptide synthetase. predicted role: biosynthetic; domain order Condensation_LCL - AMP-binding - nMT - PCP
- XNC1_RS09395 (WP_013184319.1): non-ribosomal peptide synthetase. predicted role: biosynthetic; domain order Condensation_LCL - AMP-binding - nMT - PCP - Condensation_LCL
- XNC1_RS22865: transposase
- XNC1_RS09410 (WP_013184322.1): non-ribosomal peptide synthetase. predicted role: biosynthetic; domain order AMP-binding - PCP - Condensation_LCL; EC 5.1.1.11
- XNC1_RS09415 (WP_230333026.1): tyrosine-type recombinase/integrase. predicted role: other
- XNC1_RS09420 (WP_010845792.1): DMT family transporter. predicted role: transport
- XNC1_RS09425 (WP_013184323.1): amidinotransferase. predicted role: biosynthetic, additional; domains pgm_amidino; EC 2.1.4.1
- XNC1_RS09430 (WP_013184324.1): fatty acid desaturase
- XNC1_RS09435 (WP_010845795.1): hypothetical protein
- uspE (XNC1_RS09440, WP_010845796.1): universal stress protein UspE
- XNC1_RS09445 (WP_010845797.1): FNR family transcription factor. predicted role: regulatory
- XNC1_RS09450 (WP_010845798.1): dimethyl sulfoxide reductase anchor subunit. EC 1.8.5.3

References: PMID 28134534

See also: BGC0000416